Protoheme biosynthesis in Ectopseudomonas mendocina (strain ymp) (Pseudomonas mendocina)

Class: Porphyrin-containing compound metabolism

Sub-pathway: protoheme from protoporphyrin-IX
Step 1 of 1: Ferrochelatase, gene hemH (Pmen_1077), UniProt A4XR78, EC 4.98.1.1
  heme b + 2 H(+) = protoporphyrin IX + Fe(2+) [RHEA:22584]
  Location: Cytoplasm
  Evidence for the pathway: by sequence model
